Phytoene biosynthesis in Parastagonospora nodorum (strain SN15 / ATCC MYA-4574 / FGSC 10173) (Glume blotch fungus) (Phaeosphaeria nodorum)

Class: Carotenoid biosynthesis

Sub-pathway: all-trans-phytoene from geranylgeranyl diphosphate
Step 1 of 1: Bifunctional lycopene cyclase/phytoene synthase, gene SNOG_00339, UniProt Q0V6M5, EC 5.5.1.19, 2.5.1.32
  all-trans-lycopene = gamma-carotene [RHEA:32219]
  gamma-carotene = all-trans-beta-carotene [RHEA:32239]
  2 (2E,6E,10E)-geranylgeranyl diphosphate => 15-cis-phytoene + 2 diphosphate [RHEA:34475]
  2 (2E,6E,10E)-geranylgeranyl diphosphate => (1R,2R,3R)-prephytoene diphosphate + diphosphate [RHEA:22296]
  (1R,2R,3R)-prephytoene diphosphate => 15-cis-phytoene + diphosphate [RHEA:34479]
  Location: Membrane; Multi-pass membrane protein
  Function: Bifunctional enzyme that catalyzes the reactions from geranylgeranyl diphosphate to phytoene (phytoene synthase) and lycopene to beta-carotene via the intermediate gamma-carotene (lycopene cyclase).
  Evidence for the pathway: by similarity
